# primary alkyl sulfate ester sulfohydrolase
KEGG reaction R12797

Equation
Alkyl sulfate + H2O <=> Alcohol + Sulfate

Compounds
- H2O (C00001, H2O)
- Sulfate (C00059, H2SO4)
- Alcohol (C00069, HOR)
- Alkyl sulfate (C02000, HSO4R)

Substrate-product pairs
- Alcohol / Alkyl sulfate (RC00341)

Enzymes
- linear primary-alkylsulfatase (EC 3.1.6.21)

Cross-references
- RHEA: 67911
